BBR 3464
Homo sapiens, Comparative Toxicogenomics Database, MeSH C114062

BBR 3464 results in increased expression of protein:
- CDKN1A (PMID 12740909)

BBR 3464 results in decreased expression of protein:
- CHEK1 (PMID 12740909)
